Pathway: dUMP biosynthesis
Organism: Francisella tularensis subsp. mediasiatica (strain FSC147)

Class: Pyrimidine metabolism

Sub-pathway: dUMP from dCTP (dUTP route)
Step 1 of 2: dCTP deaminase, gene dcd (FTM_0956), UniProt B2SGM6, EC 3.5.4.13
  dCTP + H2O + H(+) = dUTP + NH4(+) [RHEA:22680]
  Evidence for the pathway: by sequence model
Step 2 of 2: Deoxyuridine 5'-triphosphate nucleotidohydrolase, gene dut (FTM_1533), UniProt B2SDZ1, EC 3.6.1.23
  dUTP + H2O = dUMP + diphosphate + H(+) [RHEA:10248]
  Cofactors: Mg(2+)
  Function: This enzyme is involved in nucleotide metabolism: it produces dUMP, the immediate precursor of thymidine nucleotides and it decreases the intracellular concentration of dUTP so that uracil cannot be incorporated into DNA.
  Evidence for the pathway: by sequence model
